PPP1R13B
Organism: Homo sapiens

Complexes listed under this subunit:
- PPP1R13B, HIF1AN [PDB; PDB:6hl5]